# Succinylcholine
KEGG compound C07546
Also called: Suxamethonium

## Properties
* Formula: C14H30N2O4
* Exact mass: 290.2206
* Mol weight: 290.40

## Classification
* Anatomical Therapeutic Chemical (ATC) classification > M MUSCULO-SKELETAL SYSTEM > M03 MUSCLE RELAXANTS > M03A MUSCLE RELAXANTS, PERIPHERALLY ACTING AGENTS > M03AB Choline derivatives > M03AB01 Suxamethonium
* Drug groups > Musculo-skeletal system agent > DG02029  Muscle relaxant > DG01696  Peripherally-acting muscle relaxant > DG00768  Suxamethonium
* Drug groups > Musculo-skeletal system agent > DG01742  Quaternary ammonium compound type muscle relaxant > DG00768  Suxamethonium

## Comment
* ATC code: M03AB01
* Drug group: DG00768

## Cross-references
* CAS: 306-40-1
* PubChem: 9749
* ChEBI: 45652
* PDB-CCD: SCK[PDBj]
* NIKKAJI: J11.690D
